Organism: Bartonella henselae (strain ATCC 49882 / DSM 28221 / CCUG 30454 / Houston 1) (Rochalimaea henselae)

Sub-pathway: isocitrate from oxaloacetate
Step 1 of 2: Citrate synthase, gene gltA (BH06380), UniProt P51033, EC 2.3.3.16
  oxaloacetate + acetyl-CoA + H2O = citrate + CoA + H(+) [RHEA:16845]

Sub-pathway: succinate from succinyl-CoA (ligase route)
Step 1 of 1: Succinate--CoA ligase [ADP-forming] subunit beta, gene sucC (BH16560), UniProt Q6G1M1, EC 6.2.1.5
  succinyl-CoA + ADP + phosphate => succinate + ATP + CoA [RHEA:17661]
  succinyl-CoA + GDP + phosphate => GTP + succinate + CoA [RHEA:22120]
  Cofactors: Mg(2+)
  Evidence for the pathway: by sequence model

Pathway: tricarboxylic acid cycle (carbohydrate metabolism) in Bartonella henselae (strain ATCC 49882 / DSM 28221 / CCUG 30454 / Houston 1) (Rochalimaea henselae).
